Organism: Homo sapiens

Regulation collected from pathway and interaction resources:
CRISP3 (Cysteine-rich secretory protein 3) acts on [this gene product] [CellTalkDB, HPRD, SPIKE; PMID 15461460]
CUL1+FBXW7+RBX1+SKP1 complex inhibits [this gene product] [SPIKE; PMID 15678131]
Signalling regulators without a cited paper, each activates [this gene product]: EPHA2, GRB2 [Cui2007, Wang]
hsa-miR-5582-5p targets the mRNA of [this gene product] [miRTarBase; PMID 27475256]

Intercellular roles and location: ecm, extracellular, intracellular, receptor, secreted

Target: A1BG
Identifier: P04217
Protein name: Alpha-1B-glycoprotein